Possible Homo sapiens genes, matched automatically to the figure's text: PCNA, PVR, NOX4, PAH

Caption: The ROS induced by 15-HETE are generated in the mitochondria and by Nox4. These ROS stimulate migration, cell cycle progression, and proliferation via the p38 MAPK pathway. This process triggers pulmonary vascular remodeling to cope with hypoxic pulmonary hypertension.
Paper: Key Role of ROS in the Process of 15-Lipoxygenase/15-Hydroxyeicosatetraenoiccid-Induced Pulmonary Vascular Remodeling in Hypoxia Pulmonary Hypertension. Qian Li, et al. PLoS One. 2016;11(2):e0149164. PMC4752324, F8
Pathway figure: Key Role of ROS in the Process of 15-Lipoxygenase/15-Hydroxyeicosatetraenoiccid-Induced Pulmonary Vascular Remodeling in Hypoxia Pulmonary Hypertension
